Compound: Cucurbitacin A
KEGG compound C08793

[Properties]
  Formula: C32H46O9
  Exact mass: 574.3142
  Mol weight: 574.70

[Classification]
  Lipids > ST  Sterol lipids > ST01 Sterols > ST0101 Cholesterol and derivatives
  Phytochemical compounds > Terpenoids > Triterpenoids (C30) > Cucurbitanes

[Cross-references]
  CAS: 6040-19-3
  PubChem: 10986
  ChEBI: 3940
  LIPIDMAPS: LMST01010103
  KNApSAcK: C00003682
  J-GLOBAL: J8.336D
